Organism: Rattus norvegicus
Source: miRTarBase
Content: experimentally tested microRNA to target interactions; genes are those of the organism named

Repressed targets with strong evidence (2):
- Parp1 (poly (ADP-ribose) polymerase 1): Flow, Luciferase reporter assay, qRT-PCR, Western blot (site UCAUCCCUGAGCAAUUUGUCUUCCACAU, UCAUCCCUGAGCAAUUUUAUGCAGACAU); PMID 24594984
- Sp1 (Sp1 transcription factor): Luciferase reporter assay; PMID 27384152

microRNA: rno-miR-7b
